K+ channel Kch (Putative potassium channel protein, kch, UniProt P31069)

Organism: Escherichia coli K-12

Function:
Involved in nucleotide binding. May play a role in the defense against osmotic shock.

Transport:
Potassium: Periplasmic Space => Cytosol; transporter in Inner Membrane